O-acetyl-L-serine:isoxazolin-5-one 2-(2-amino-2-carboxyethyl)transferase
KEGG reaction R10839

Equation:
O-Acetyl-L-serine + Isoxazolin-5-one <=> 3-(5-Oxoisoxazolin-2-yl)-L-alanine + Acetate

Compounds:
- Acetate (C00033, C2H4O2)
- O-Acetyl-L-serine (C00979, C5H9NO4)
- Isoxazolin-5-one (C20891, C3H3NO2)
- 3-(5-Oxoisoxazolin-2-yl)-L-alanine (C20892, C6H8N2O4)

Substrate-product pairs:
- Acetate / O-Acetyl-L-serine (RC00020)
- Isoxazolin-5-one / 3-(5-Oxoisoxazolin-2-yl)-L-alanine (RC03285)

Enzymes:
- beta-(isoxazolin-5-on-2-yl)-L-alanine synthase (EC 2.5.1.118)

Cross-references:
- RHEA: 22115
